The succinate dehydrogenase complex (SDH), as a member of the tricarboxylic acid cycle (TCA), catalyzes the oxidation of succinate to fumarate
Current views on cell metabolism in SDHx-related pheochromocytoma and paraganglioma. Ales Vicha, et al. Endocr Relat Cancer. ;21(3):R261-R277. PMC4016161, F1

The succinate dehydrogenase complex (SDH), as a member of the tricarboxylic acid cycle (TCA), catalyzes the oxidation of succinate to fumarate. In this reaction, two hydrogen atoms are removed from succinate by flavine adenine dinucleotide (FAD). These electrons from the reduced SDH-FADH2 complex are then transferred to ubiquinol-ubiquinone (coenzyme Q), a soluble component of the electron transport system of complex II. In the Q cycle, the sequential oxidation and reduction of the lipophilic electron carrier, coenzyme Q, generates protons that are transferred to complex III, with the ultimate generation of ATP (complex V). Coenzyme Q, beside its function in the respiratory chain as an electron carrier mediating electron transfer between the various dehydrogenases and the cytochrome pathway, also works as a powerful antioxidant in biological membranes. Dysfunction of SDH inactivates the electron transport chain and the Krebs cycle. A lack or suboptimal level of SDH activity will not only cause decreased ATP production, but will also result in increased reactive oxygen species (ROS) with succinate accumulation. An increase in ROS, like the accumulation of succinate, leads to stabilization of HIF-α. HIF-α stabilization subsequently activates glycolysis, cell proliferation, cell migration, invasiveness, and angiogenesis and inhibits apoptosis. The overexpression of ROS triggers genomic instability, oncogene activation, and tumor suppressor inactivation.Abbreviations: e−- electron; FAD- flavin adenine dinucleotide; FADH2- flavin adenine dinucleotide hydroquinone; ROS- reactive oxygen species; Q- ubiquinone; QH2- ubiquinol; SDHA- The succinate dehydrogenase complex subunit A; SDHB- succinate dehydrogenase complex subunit B; SDHC- succinate dehydrogenase complex subunit C; SDHD- succinate dehydrogenase complex subunit D.

Possible Homo sapiens genes, matched automatically to the figure's text: SDHD, SDHC, SDHA, FES, SDHB
